# pyridoxine kinase
KEGG ortholog K00868
Symbol: pdxK, pdxY
EC: 2.7.1.35

Reactions catalysed:
* ATP + Pyridoxal <=> ADP + Pyridoxal phosphate (R00174)
* ATP + Pyridoxine <=> ADP + Pyridoxine phosphate (R01909)
* ATP + Pyridoxamine <=> ADP + Pyridoxamine phosphate (R02493)

Pathways:
* Vitamin B6 metabolism (map00750)
* Metabolic pathways (map01100)
* Biosynthesis of cofactors (map01240)

Diseases:
* Charcot-Marie-Tooth disease (H00264)

Functional classification:
* Enzymes > 2. Transferases > 2.7  Transferring phosphorus-containing groups > 2.7.1  Phosphotransferases with an alcohol group as acceptor > 2.7.1.35  pyridoxal kinase

Genes in model organisms:
* Homo sapiens (human): PDXK
* Mus musculus (house mouse): Pdxk
* Drosophila melanogaster (fruit fly): Pdxk
* Caenorhabditis elegans (nematode): pdxk-1
* Saccharomyces cerevisiae (budding yeast): BUD16, BUD17
* Arabidopsis thaliana (thale cress): SOS4
* Escherichia coli K-12 MG1655: pdxY, pdxK
* Bacillus subtilis subsp. subtilis 168: thiD
* Rattus norvegicus (rat): Pdxkl1, Pdxk
* Danio rerio (zebrafish): pdxkb, pdxka
* Schizosaccharomyces pombe (fission yeast): SPOM_SPCC18.10, SPOM_SPAC6F6.11C
* Oryza sativa japonica (Japanese rice): 4352717
* Pseudomonas aeruginosa PAO1: pdxY

Cross-references:
* COG: COG2240
* GO: 0008478

References:
* Yang Y et al. Identification of the pdxK gene that encodes pyridoxine (vitamin B6) kinase in Escherichia coli K-12. FEMS Microbiol Lett 141:89-95 (1996) PMID:8764513
